Organism: Homo sapiens

Regulation collected from pathway and interaction resources:
- AKT1 (RAC-alpha serine/threonine-protein kinase) acts on [this gene product] [PhosphoSite, REACH, Sparser; PMID 24462114, 25689719, 34330897]
- AKT3 (RAC-gamma serine/threonine-protein kinase) activates [this gene product] [PhosphoSite, REACH, SIGNOR, Sparser, iPTMnet; PMID 24462114, 25689719, 34330897]
- AR (Androgen receptor) regulates transcription of [this gene product] [HTRIdb; PMID 20610535]
- Phosphorylation at Ser720 by AKT3 [PhosphoSite, REACH, SIGNOR, Sparser; PMID 24462114, 25689719, 34330897]; AKT1 [PhosphoSite, REACH, Sparser; PMID 24462114, 25689719, 34330897]
- Phosphorylation at Thr721 by AKT3 [PhosphoSite, REACH, SIGNOR, Sparser; PMID 24462114, 25689719, 34330897]; AKT1 [PhosphoSite, REACH, Sparser; PMID 24462114, 25689719, 34330897]

Intercellular roles and location: intracellular

Target: IWS1
Identifier: Q96ST2
Protein name: Protein IWS1 homolog